Reaction: Nicotinate D-ribonucleotide + Dimethylbenzimidazole <-> Nicotinate + N1-(5-Phospho-alpha-D-ribosyl)-5,6-dimethylbenzimidazole (SABIO-RK)

Pseudomonas denitrificans: nicotinate-nucleotide---dimethylbenzimidazole phosphoribosyltransferase (EC 2.4.2.21), cobU (P29935). Source: Genetic analysis, nucleotide sequence, and products of two Pseudomonas denitrificans cob genes encoding nicotinate-nucleotide: dimethylbenzimidazole phosphoribosyltransferase and cobalamin (5'-phosphate) synthase (PMID 1917841).
  Nicotinate D-ribonucleotide + Dimethylbenzimidazole => Nicotinate + N1-(5-Phospho-alpha-D-ribosyl)-5,6-dimethylbenzimidazole; rate law Michaelis-Menten; pH 9.7, 30 °C; concentration(Dimethylbenzimidazole) 1e-05 M, Km(Nicotinate D-ribonucleotide) 8.3e-05 ± 1.2e-05 M, concentration(Nicotinate D-ribonucleotide) 0 to 0.001 M
  Dimethylbenzimidazole + Nicotinate D-ribonucleotide => N1-(5-Phospho-alpha-D-ribosyl)-5,6-dimethylbenzimidazole + Nicotinate; rate law Michaelis-Menten; pH 9.7, 30 °C; concentration(Nicotinate D-ribonucleotide) 0.001 M, Km(Dimethylbenzimidazole) 1.6e-08 ± 2e-09 M, concentration(Dimethylbenzimidazole) 0 to 1e-05 M